Caption: Reaction catalyzed by OzmA.
Paper: Characterization of the Oxazinomycin Biosynthetic Pathway Revealing the Key Role of a Nonheme Iron-Dependent Mono-oxygenase. Daan Ren, et al. J Am Chem Soc. ;144(24):10968-10977. PMC9233086, F3
Pathway figure: Characterization of the Oxazinomycin Biosynthetic Pathway Revealing the Key Role of a Nonheme Iron-Dependent Mono-oxygenase
